spon2a (ZFIN:ZDB-GENE-990415-160)
GO-CAM causal activity model. Organism: Danio rerio.

Other statements:
- spon2a (located in extracellular matrix) [PMID 9441663]